Trioxilin B3
KEGG compound C14811
Also called: (5Z,8Z,14Z)-(11R,12R)-10,11,12-Trihydroxyeicosa-5,8,14-trienoic acid; (5Z,8Z,14Z)-(11R,12R)-10,11,12-Trihydroxyicosa-5,8,14-trienoic acid

Properties:
Formula: C20H34O5
Exact mass: 354.2406
Mol weight: 354.48

Reactions:
Hepoxilin B3 + H2O <=> Trioxilin B3 (R07037, EC 3.3.2.-)

Pathways:
Arachidonic acid metabolism (map00590)

Classification:
Lipids > FA  Fatty acyls > FA03 Eicosanoids > FA0309 Hepoxilins

Cross-references:
PubChem: 17395809
ChEBI: 182157 35032
LIPIDMAPS: LMFA03090004
J-GLOBAL: J506.629H
